MNXR120696: reaction in the MetaNetX namespace

Reaction: 3,4-dihydroquinoxaline-2-carboxylate + H2O = 3-[(2-aminophenyl)amino]-2-oxopropanoate
Mass and charge balanced.
Compounds:
- 3,4-dihydroquinoxaline-2-carboxylate (MNXM164196; metacycM:CPD-18547), C9H7N2O2, charge -1, SMILES O=C([O-])C1=NC2=CC=CC=C2NC1
- H2O (WATER; mnx:WATER), H2O, charge 0, SMILES [H]O[H]
- 3-[(2-aminophenyl)amino]-2-oxopropanoate (MNXM164205; metacycM:CPD-18546), C9H9N2O3, charge -1, SMILES NC1=C(NCC(=O)C(=O)[O-])C=CC=C1

The same reaction in each source database:
- MetaCyc RXN-17153: 3-[(2-aminophenyl)amino]-2-oxopropanoate => 3,4-dihydroquinoxaline-2-carboxylate + H2O
- ModelSEED rxn43592: 3-[(2-aminophenyl)amino]-2-oxopropanoate = H2O + 3,4-dihydroquinoxaline-2-carboxylate
